Curated chemical-gene interactions, Comparative Toxicogenomics Database
Organism: Papio papio

Effects on cell and tissue processes:
- the compound results in increased regulation of blood pressure, in Cardiovascular System (PMID 6692145)

Compound: Phenylephrine (MeSH D010656)
